HBP1: innate immunity interactions
Curated in InnateDB. Organism: Homo sapiens.

HBP1 interacts with EGR1 (physical association; HBP1 dna). chromatin immunoprecipitation array, monocyte, peripheral blood, PMID 19374776